Text mining of the figure suggests these Homo sapiens genes: FLNA, STS, 100187907, DAXX
Text mining of the figure suggests these Mus musculus genes: tk, Flna, Sts, thf, Fasl, Daxx

Caption: The most correlated MAPK signaling pathway enriched in KEGG mapper. All green boxes represent targets of MAPK signaling pathway in human. 8 red boxes (GADD45(GADD45G), MKP (DUSP1), c-fos (FOS), AP1 (FOS), Nur77(NR4A11), SRF, CACN (CACNA1H), and TAO(TAOK2)) represent upregulated targets. 4 yellow boxes (IL1R(IL1RAP), MEF2C, NLK, and CASP(CASP3)) represent downregulated targets.
Paper: Synergistic Network Pharmacology for Traditional Chinese Medicine Liangxue Tongyu Formula in Acute Intracerebral Hemorrhagic Stroke. Yang Chen, et al. Neural Plast. 2021;2021:8874296. PMC7936909, F7
Pathway figure: Most correlated MAPK signaling pathway enriched in KEGG mapper
